Pathway figure: Map of the KEGG pathway “Pathways in Cancer” displaying genes with differentially expressed mRNA fragments and miRNA targets specific to histologies
Paper: Serum RNA Profiling in the 10-Years Period Prior to Diagnosis of Testicular Germ Cell Tumor. Joshua Burton, et al. Front Oncol. 2020;10:574977. PMC7673397, F7
Automatic matches of the figure's words to Mus musculus gene names (unchecked): di, lg, Lat

Caption: Map of the KEGG pathway “Pathways in Cancer” displaying genes with differentially expressed mRNA fragments and miRNA targets specific to histologies. The genes that are partially highlighted and color coded are significantly associated within seminoma (blue) or non-seminoma (yellow). Genes fully highlighted are significantly associated when both histologies (red) are included in the analyses.
